EC 1.1.1.337: L-2-hydroxycarboxylate dehydrogenase (NAD(+))

Reaction catalysed:
- a (2S)-2-hydroxycarboxylate + NAD(+) = a 2-oxocarboxylate + NADH + H(+)
Other names: (R)-sulfolactate dehydrogenase; L-2-hydroxyacid dehydrogenase (NAD(+)); L-sulfolactate dehydrogenase
Comments:
- The enzyme from the archaeon Methanocaldococcus jannaschii acts on multiple L-2-hydroxycarboxylates including (2R)-3-sulfolactate, (S)-malate, (S)-lactate, and (S)-2-hydroxyglutarate.
- Note that (2R)-3-sulfolactate has the same stereo configuration as (2S)-2-hydroxycarboxylates.
Class: Oxidoreductases (EC 1.-.-.-) > Acting on the CH-OH group of donors (EC 1.1.-.-) > With NAD(+) or NADP(+) as acceptor (EC 1.1.1.-)
Rhea reactions: (2R)-3-sulfolactate + NAD(+) = 3-sulfopyruvate + NADH + H(+) (RHEA:15533); a (2S)-2-hydroxycarboxylate + NAD(+) = a 2-oxocarboxylate + NADH + H(+) (RHEA:34555)
Pathways recorded on its proteins:
- Cofactor biosynthesis; coenzyme M biosynthesis; sulfoacetaldehyde from phosphoenolpyruvate and sulfite (1)
- Cofactor biosynthesis; 5,6,7,8-tetrahydromethanopterin biosynthesis (1)

Swiss-Prot proteins (1 in 1 organisms):
- Methanocaldococcus jannaschii (strain ATCC 43067 / DSM 2661 / JAL-1 / JCM 10045 / NBRC 100440) (Methanococcus jannaschii): comC (Q58820)
